C8x-C8y:*-O1a:C8x+C8y-C8x+C8y
KEGG reaction class RC00046 (atom-type changes at the reaction centre, the different atoms and the matched atoms)

## Substrate-product pairs
- L-Tyrosine / 3,4-Dihydroxy-L-phenylalanine
- Catechol / Phenol
- Anthranilate / 3-Hydroxyanthranilate
- 4-Hydroxybenzoate / 3,4-Dihydroxybenzoate
- Benzoate / Salicylate
- p-Coumaroyl-CoA / Caffeoyl-CoA
- p-Coumaroyl-CoA / 2,4-Dihydroxycinnamoyl-CoA
- 3,4-Dihydroxybenzoate / 3-Hydroxybenzoate
- 3,4-Dihydroxybenzoate / Gallate
- L-Kynurenine / 3-Hydroxy-L-kynurenine
- Quercetin / Kaempferol
- Quercetin / Myricetin
- Tryptamine / 4-Hydroxytryptamine
- Feruloyl-CoA / 5-Hydroxyferuloyl-CoA
- Feruloyl-CoA / 6-Hydroxyferuloyl-CoA
- trans-Cinnamate / trans-2-Hydroxycinnamate
- Indole / Indoxyl
- Estrone / 2-Hydroxyestrone
- Tyramine / Dopamine
- Naringenin / Eriodictyol
- Hydroquinone / Benzene-1,2,4-triol
- Homogentisate / 3-Hydroxyphenylacetate
- 3-Hydroxybenzoate / 2,5-Dihydroxybenzoate
- Coniferyl alcohol / 5-Hydroxyconiferyl alcohol
- 4-Hydroxyphenylacetate / 3,4-Dihydroxyphenylacetate
- Isoflavone / 2'-Hydroxyisoflavone
- 4-Coumarate / Caffeate
- Biochanin A / Pratensein
- Biochanin A / 2'-Hydroxybiochanin A
- Chlorogenate / p-Coumaroyl quinic acid

## Reactions
- Oxygen + 2 L-Tyrosine <=> 2 3,4-Dihydroxy-L-phenylalanine (R00031)
- L-Tyrosine + Oxygen <=> 3,4-Dihydroxy-L-phenylalanine + H2O (R00731)
- Phenol + Oxygen + NADPH + H+ <=> Catechol + NADP+ + H2O (R00815)
- 4-Hydroxybenzoate + Oxygen + NADH + H+ <=> 3,4-Dihydroxybenzoate + NAD+ + H2O (R01296)
- 4-Hydroxybenzoate + Oxygen + NADPH + H+ <=> 3,4-Dihydroxybenzoate + NADP+ + H2O (R01298)
- 3-Hydroxybenzoate + Oxygen + NADPH + H+ <=> 3,4-Dihydroxybenzoate + NADP+ + H2O (R01628)
- 3,4-Dihydroxybenzoate <=> Gallate (R01637)
- Tetrahydrobiopterin + L-Tyrosine + Oxygen <=> 3,4-Dihydroxy-L-phenylalanine + Dihydrobiopterin + H2O (R01815)
- L-Kynurenine + Oxygen + NADPH + H+ <=> 3-Hydroxy-L-kynurenine + NADP+ + H2O (R01960)
- 3,4-Dihydroxy-L-phenylalanine + L-Tyrosine + Oxygen <=> Dopaquinone + 3,4-Dihydroxy-L-phenylalanine + H2O (R02078)
- trans-Cinnamate + Oxygen + NADPH + H+ <=> trans-2-Hydroxycinnamate + NADP+ + H2O (R02254)
- Indole + Oxygen + NADPH + H+ <=> Indoxyl + H2O + NADP+ (R02339)
- Estrone + H+ + Oxygen + NADH <=> 2-Hydroxyestrone + NAD+ + H2O (R02354)
- Estrone + H+ + Oxygen + NADPH <=> 2-Hydroxyestrone + NADP+ + H2O (R02355)
- Tyramine + Oxygen + NADH + H+ <=> Dopamine + NAD+ + H2O (R02383)
- Naringenin + [Reduced NADPH---hemoprotein reductase] + Oxygen <=> Eriodictyol + [Oxidized NADPH---hemoprotein reductase] + H2O (R02442)
- 3-Hydroxyphenylacetate + Oxygen + NADH + H+ <=> Homogentisate + NAD+ + H2O (R02515)
- 3-Hydroxyphenylacetate + Oxygen + NADPH + H+ <=> Homogentisate + NADP+ + H2O (R02517)
- 3-Hydroxybenzoate + Oxygen + NADH + H+ <=> 2,5-Dihydroxybenzoate + NAD+ + H2O (R02589)
- 4-Hydroxyphenylacetate + Oxygen + NADH + H+ <=> 3,4-Dihydroxyphenylacetate + NAD+ + H2O (R02698)
- 4-Coumarate + Oxygen + Caffeate <=> Caffeate + H2O + Caffeoquinone (R02950)
- Formononetin + [Reduced NADPH---hemoprotein reductase] + Oxygen <=> Calycosin + [Oxidized NADPH---hemoprotein reductase] + H2O (R03006)
- 4-Nitrophenol + Oxygen + NADH + H+ <=> 4-Nitrocatechol + NAD+ + H2O (R03023)
- Estradiol-17beta + H+ + Oxygen + NADH <=> 2-Hydroxyestradiol + NAD+ + H2O (R03088)
- Estradiol-17beta + H+ + Oxygen + NADPH <=> 2-Hydroxyestradiol + NADP+ + H2O (R03090)
- Dihydrokaempferol + [Reduced NADPH---hemoprotein reductase] + Oxygen <=> Taxifolin + [Oxidized NADPH---hemoprotein reductase] + H2O (R03124)
- 3-Hydroxyphenylacetate + Oxygen + NADH + H+ <=> 3,4-Dihydroxyphenylacetate + NAD+ + H2O (R03299)
- 3-(2-Hydroxyphenyl)propanoate + Oxygen + NADH + H+ <=> 3-(2,3-Dihydroxyphenyl)propanoate + NAD+ + H2O (R03369)
- Toluene + Oxygen + NADH + H+ <=> o-Cresol + NAD+ + H2O (R03560)
- 4-Cresol + Oxygen + NADPH + H+ <=> 4-Methylcatechol + NADP+ + H2O (R03568)
- o-Cresol + Oxygen + NADH + H+ <=> 2,3-Dihydroxytoluene + NAD+ + H2O (R03608)
- Melatonin + [Reduced NADPH---hemoprotein reductase] + Oxygen <=> 6-Hydroxymelatonin + [Oxidized NADPH---hemoprotein reductase] + H2O (R03629)
- Taxifolin + [Reduced NADPH---hemoprotein reductase] + Oxygen <=> Dihydromyricetin + [Oxidized NADPH---hemoprotein reductase] + H2O (R03639)
- 2-Quinolinecarboxylic acid + Acceptor + H2O <=> 4-Hydroxy-2-quinolinecarboxylic acid + Reduced acceptor (R03687)
- 2-Hydroxybiphenyl + Oxygen + NADH + H+ <=> Biphenyl-2,3-diol + NAD+ + H2O (R03964)
- 2,4-Dichlorophenol + Oxygen + NADPH + H+ <=> 3,5-Dichlorocatechol + NADP+ + H2O (R03997)
- 2,6-Dihydroxypyridine + Oxygen + NADH + H+ <=> 2,3,6-Trihydroxypyridine + NAD+ + H2O (R04130)
- Resveratrol <=> Piceatannol (R04257)
- p-Coumaroyl quinic acid + [Reduced NADPH---hemoprotein reductase] + Oxygen <=> Chlorogenate + [Oxidized NADPH---hemoprotein reductase] + H2O (R04342)
- (S)-N-Methylcoclaurine + Oxygen + Reduced acceptor <=> 3'-Hydroxy-N-methyl-(S)-coclaurine + H2O + Acceptor (R04693)
- Dihydrosanguinarine + [Reduced NADPH---hemoprotein reductase] + Oxygen <=> 10-Hydroxydihydrosanguinarine + [Oxidized NADPH---hemoprotein reductase] + H2O (R04702)
- Dihydrochelirubine + [Reduced NADPH---hemoprotein reductase] + Oxygen <=> 12-Hydroxydihydrochelirubine + [Oxidized NADPH---hemoprotein reductase] + H2O (R04708)
- 3-(2-Hydroxyphenyl)propanoate <=> Phenylpropanoate (R04899)
- Eriodictyol + [Reduced NADPH---hemoprotein reductase] + Oxygen <=> Pentahydroxyflavanone + [Oxidized NADPH---hemoprotein reductase] + H2O (R04902)
- 2-Hexaprenylphenol + Oxygen + NADPH <=> 2-Hexaprenyl-6-hydroxyphenol + NADP+ + H2O (R04980)
- 2-Octaprenylphenol + Oxygen + NADPH + H+ <=> 2-Octaprenyl-6-hydroxyphenol + NADP+ + H2O (R04987)
- 2-Hydroxyphenylacetate <=> 2,6-Dihydroxyphenylacetate (R05001)
- 4-Hydroxyquinoline + Oxygen + NADH + H+ <=> Quinoline-3,4-diol + NAD+ + H2O (R05154)
- Quinolin-2-ol + Oxygen + NADH + H+ <=> Quinolin-2,8-diol + NAD+ + H2O (R05158)
- Resorcinol + Oxygen + NADPH + H+ <=> Benzene-1,2,4-triol + NADP+ + H2O (R05249)
- 4-Chlorophenol + Oxygen + NADPH + H+ <=> 4-Chlorocatechol + NADP+ + H2O (R05441)
- Phenylacetic acid + [Reduced NADPH---hemoprotein reductase] + Oxygen <=> 2-Hydroxyphenylacetate + [Oxidized NADPH---hemoprotein reductase] + H2O (R05487)
- Phenanthrene + Oxygen + NADH + H+ <=> 1-Phenanthrol + H2O + NAD+ (R05655)
- (S)-N-Methylcoclaurine + [Reduced NADPH---hemoprotein reductase] + Oxygen <=> 3'-Hydroxy-N-methyl-(S)-coclaurine + [Oxidized NADPH---hemoprotein reductase] + H2O (R05732)
- Apigenin + [Reduced NADPH---hemoprotein reductase] + Oxygen <=> Luteolin + [Oxidized NADPH---hemoprotein reductase] + H2O (R06537)
- Kaempferol + [Reduced NADPH---hemoprotein reductase] + Oxygen <=> Quercetin + [Oxidized NADPH---hemoprotein reductase] + H2O (R06538)
- Formononetin + [Reduced NADPH---hemoprotein reductase] + Oxygen <=> 2'-Hydroxyformononetin + [Oxidized NADPH---hemoprotein reductase] + H2O (R06560)
- Biochanin A + [Reduced NADPH---hemoprotein reductase] + Oxygen <=> 2'-Hydroxybiochanin A + [Oxidized NADPH---hemoprotein reductase] + H2O (R06561)
- Coniferyl aldehyde + NADPH + H+ + Oxygen <=> 5-Hydroxyconiferaldehyde + NADP+ + H2O (R06572)
- Coniferyl alcohol + NADPH + H+ + Oxygen <=> 5-Hydroxyconiferyl alcohol + NADP+ + H2O (R06573)
- 4-Hydroxycinnamyl aldehyde <=> Caffeic aldehyde (R06579)
- 4-Coumaryl alcohol <=> Caffeyl alcohol (R06580)
- 4-Coumaroylshikimate + [Reduced NADPH---hemoprotein reductase] + Oxygen <=> 5-O-Caffeoylshikimic acid + [Oxidized NADPH---hemoprotein reductase] + H2O (R06582)
- Feruloyl-CoA <=> 5-Hydroxyferuloyl-CoA (R06584)
- Daidzein + [Reduced NADPH---hemoprotein reductase] + Oxygen <=> 2'-Hydroxydaidzein + [Oxidized NADPH---hemoprotein reductase] + H2O (R06606)
- Genistein + [Reduced NADPH---hemoprotein reductase] + Oxygen <=> 2'-Hydroxygenistein + [Oxidized NADPH---hemoprotein reductase] + H2O (R06607)
- Tetrangomycin <=> Rabelomycin (R06656)
- Urdamycinone B <=> 104-2 (R06661)
- beta-Keto-L-tyrosyl-[pcp] <=> 2-Hydroxy-beta-keto-L-tyrosyl-[pcp] (R06764)
- Hydroquinone + NADPH + H+ + Oxygen <=> Benzene-1,2,4-triol + NADP+ + H2O (R06851)
- 3-Hexaprenyl-4-hydroxybenzoate + Oxygen <=> 3-Hexaprenyl-4,5-dihydroxybenzoate + H2O (R06865)
- Bisphenol A <=> 5-Hydroxybisphenol A (R06881)
- 1-Naphthol <=> 1,4-Dihydroxynaphthalene (R07018)
- L-Tyrosine + Tetrahydrobiopterin + Oxygen <=> 3,4-Dihydroxy-L-phenylalanine + 4a-Hydroxytetrahydrobiopterin (R07212)
- Isoflavone + [Reduced NADPH---hemoprotein reductase] + Oxygen <=> 2'-Hydroxyisoflavone + [Oxidized NADPH---hemoprotein reductase] + H2O (R07371)
- p-Coumaroyl-CoA <=> Caffeoyl-CoA (R07436)
- Ferulate + NADPH + H+ + Oxygen <=> 5-Hydroxyferulic acid + NADP+ + H2O (R07440)
- Liquiritigenin + NADPH + H+ + Oxygen <=> 6,7,4'-Trihydroxyflavanone + NADP+ + H2O (R07711)
- Pseudobaptigenin + [Reduced NADPH---hemoprotein reductase] + Oxygen <=> 2',7-Dihydroxy-4',5'-methylenedioxyisoflavone + [Oxidized NADPH---hemoprotein reductase] + H2O (R07746)
- Biochanin A + [Reduced NADPH---hemoprotein reductase] + Oxygen <=> Pratensein + [Oxidized NADPH---hemoprotein reductase] + H2O (R07776)

## Pathways
- Ubiquinone and other terpenoid-quinone biosynthesis (rn00130)
- Steroid hormone biosynthesis (rn00140)
- Tyrosine metabolism (rn00350)
- Phenylalanine metabolism (rn00360)
- Chlorocyclohexane and chlorobenzene degradation (rn00361)
- Benzoate degradation (rn00362)
- Bisphenol degradation (rn00363)
- Tryptophan metabolism (rn00380)
- Novobiocin biosynthesis (rn00401)
- Toluene degradation (rn00623)
- Polycyclic aromatic hydrocarbon degradation (rn00624)
- Aminobenzoate degradation (rn00627)
- Styrene degradation (rn00643)
- Nicotinate and nicotinamide metabolism (rn00760)
- Indole alkaloid biosynthesis (rn00901)
- Phenylpropanoid biosynthesis (rn00940)
- Flavonoid biosynthesis (rn00941)
- Isoflavonoid biosynthesis (rn00943)
- Flavone and flavonol biosynthesis (rn00944)
- Stilbenoid, diarylheptanoid and gingerol biosynthesis (rn00945)
- Isoquinoline alkaloid biosynthesis (rn00950)
- Betalain biosynthesis (rn00965)
- Glucosinolate metabolism (rn00966)
- Metabolism of xenobiotics by cytochrome P450 (rn00980)
- Drug metabolism - cytochrome P450 (rn00982)
- Biosynthesis of various alkaloids (rn00996)
- Biosynthesis of various plant secondary metabolites (rn00999)
- Biosynthesis of type II polyketide products (rn01057)
- Biosynthesis of enediyne antibiotics (rn01059)
- Metabolic pathways (rn01100)
- Biosynthesis of secondary metabolites (rn01110)
- Microbial metabolism in diverse environments (rn01120)
- Degradation of aromatic compounds (rn01220)
- Biosynthesis of cofactors (rn01240)

## Orthologs
- polyphenol oxidase [EC:1.10.3.1] (K00422)
- p-hydroxybenzoate 3-monooxygenase [EC:1.14.13.2] (K00481)
- 4-hydroxyphenylacetate 3-monooxygenase [EC:1.14.14.9] (K00483)
- flavin reductase (NADH) [EC:1.5.1.36] (K00484)
- kynurenine 3-monooxygenase [EC:1.14.13.9] (K00486)
- tyrosine 3-monooxygenase [EC:1.14.16.2] (K00501)
- tyrosinase [EC:1.14.18.1] (K00505)
- indol-3-yl-methylglucosinolate hydroxylase [EC:1.14.-.-] (K00517)
- phenol 2-monooxygenase (NADPH) [EC:1.14.13.7] (K03380)
- flavonoid 3'-monooxygenase [EC:1.14.14.82] (K05280)
- 4-hydroxy-3-polyprenylbenzoate 5-hydroxylase / 2-methoxy-6-polyprenylphenol 4-hydroxylase [EC:1.14.15.45 1.14.15.46] (K06126)
- feruloyl-CoA 6-hydroxylase [EC:1.14.11.61] (K06892)
- cytochrome P450 family 1 subfamily A1 [EC:1.14.14.1] (K07408)
- cytochrome P450 family 1 subfamily A2 [EC:1.14.14.1] (K07409)
- cytochrome P450 family 1 subfamily B1 [EC:1.14.14.1] (K07410)
- 5-O-(4-coumaroyl)-D-quinate 3'-monooxygenase [EC:1.14.14.96] (K09754)
- ferulate-5-hydroxylase [EC:1.14.-.-] (K09755)
- phenylacetate 2-hydroxylase [EC:1.14.14.54] (K10437)
- 3-hydroxyphenylacetate 6-hydroxylase [EC:1.14.13.63] (K10438)
- 2,4-dichlorophenol 6-monooxygenase [EC:1.14.13.20] (K10676)
- flavonoid 3',5'-hydroxylase [EC:1.14.14.81] (K13083)
- isoflavone/4'-methoxyisoflavone 2'-hydroxylase [EC:1.14.14.90 1.14.14.89] (K13260)
- flavonoid 6-hydroxylase [EC:1.14.13.-] (K13267)
- N-methylcoclaurine 3'-monooxygenase [EC:1.14.14.102] (K13385)
- cytochrome P450 / NADPH-cytochrome P450 reductase [EC:1.14.14.1 1.6.2.4] (K14338)
- two-component flavin-dependent monooxygenase [EC:1.14.14.-] (K14630)
- bifunctional oxygenase/reductase (K15930)
- reductase LndZ4/LanZ4 (K15932)
- oxygenase LndZ5/LanZ5 (K15933)
- C-1 hydroxylase (K15945)
- phenol/toluene 2-monooxygenase (NADH) P3/A3 [EC:1.14.13.244 1.14.13.243] (K16242)
- phenol/toluene 2-monooxygenase (NADH) P1/A1 [EC:1.14.13.244 1.14.13.243] (K16243)
- phenol/toluene 2-monooxygenase (NADH) P2/A2 [EC:1.14.13.244 1.14.13.243] (K16244)
- phenol/toluene 2-monooxygenase (NADH) P4/A4 [EC:1.14.13.244 1.14.13.243] (K16245)
- phenol/toluene 2-monooxygenase (NADH) P5/A5 [EC:1.14.13.244 1.14.13.243] (K16246)
- phenol/toluene 2-monooxygenase (NADH) P0/A0 (K16249)
- anthranilate 3-monooxygenase (FAD) / 4-hydroxyphenylacetate 3-monooxygenase [EC:1.14.14.8 1.14.14.9] (K16901)
- FAD reductase [NAD(P)H] [EC:1.5.1.45] (K16902)
- cytochrome P450 family 3 subfamily A4 [EC:1.14.13.32 1.14.14.55 1.14.14.56 1.14.14.57 1.14.14.73 1.14.14.-] (K17689)
- 2-polyprenylphenol 6-hydroxylase [EC:1.14.13.240] (K18800)
- 3-hydroxybenzoate 4-monooxygenase [EC:1.14.13.23] (K19065)
- 2,6-dihydroxypyridine 3-monooxygenase [EC:1.14.13.10] (K19189)
- 3-methyl-L-tyrosine peroxygenase [EC:1.11.2.5] (K20208)
- resorcinol 4-hydroxylase (FADH2) [EC:1.14.14.27] (K20942)
- resorcinol 4-hydroxylase (NADPH) [EC:1.14.13.219] (K20943)
- resorcinol 4-hydroxylase (NADH) [EC:1.14.13.220] (K20944)
- two-component FAD-dependent monooxygenase [EC:1.14.14.15 1.14.14.-] (K21184)
- bursehernin 5'-monooxygenase [EC:1.14.14.131] (K21205)
- 4-nitrophenol 2-monooxygenase / 4-nitrocatechol 4-monooxygenase, oxygenase component [EC:1.14.13.29 1.14.13.166] (K21726)
- 4-nitrophenol 2-monooxygenase / 4-nitrocatechol 4-monooxygenase, reductase component (K21727)
- 3-hydroxybenzoate 6-monooxygenase [EC:1.14.13.24] (K22270)
- tryptamine 4-monooxygenase [EC:1.14.99.59] (K22434)
- isoflavone 3'-hydroxylase [EC:1.14.14.88] (K22932)
- feruloyl-CoA 6-hydroxylase / trans-4-coumaroyl-CoA 2-hydroxylase [EC:1.14.11.61 1.14.11.62] (K23378)
- 4-hydroxyphenylacetate 3-hydroxylase, reductase component [EC:1.5.1.36] (K23470)
- 4-hydroxyphenylacetate 3-monooxygenase [EC:1.14.14.9] (K23492)
- L-tyrosine peroxygenase [EC:1.11.2.6] (K24287)
- 2-(all-trans-polyprenyl)phenol 6-hydroxylase (prephenate) UbiU [EC:1.97.1.15] (K24844)
- 2-(all-trans-polyprenyl)phenol 6-hydroxylase (prephenate) UbiV [EC:1.97.1.15] (K24845)
- tyrosine hydroxylase / L-DOPA oxygenase [EC:1.14.-.-] (K26037)
- beta-colubrine 11-hydroxylase [EC:1.14.14.190] (K27788)
- resorcinol 4-hydroxylase (FADH2) reductase component [EC:1.5.1.37] (K29134)
- 4-nitrophenol 2-monooxygenase [EC:1.14.13.29] (K29135)
- 4-nitrophenol 2-monooxygenase, reductase component [EC:1.5.1.36] (K29136)
- tyramine/3-methoxytyramine hydroxylase [EC:1.14.-.-] (K29214)
